MNXR177348: RXN-8902.c

Reaction: 4 thioacrolein (MNXM13030) = 2-vinyl-[4H]-1,3-dithin (MNXM14360) + 3-vinyl-[4H]-1,2-dithin (MNXM14643)
Mass and charge balanced.
Compounds:
- thioacrolein (MNXM13030; chebi:59787), C3H4S, charge 0, SMILES C=CC=S
- 2-vinyl-[4H]-1,3-dithin (MNXM14360; metacycM:CPD-9295), C6H8S2, charge 0, SMILES C=CC1SC=CCS1
- 3-vinyl-[4H]-1,2-dithin (MNXM14643; metacycM:CPD-9296), C6H8S2, charge 0, SMILES C=CC1CC=CSS1

The same reaction in each source database:
- ModelSEED rxn25222 (RXN-8902.c): 4 prop-2-enethial = 2-vinyl-[4H]-1,3-dithin + 3-vinyl-[4H]-1,2-dithin
